Serotonin HTR1 group and FOS pathway (part 4 of 5)
Homo sapiens pathway, WikiPathways WP722
Classified as: serotonin signaling pathway

72. GNAI2 stimulates Gb/g (MolTransport GNAI2 --+> Gb/g,; Alpha-thrombin-mediated phosphatidylinositol 3-kinase activation through release of Gbetagamma dimers from Galphaq and Galphai2.; PMID 14668344)
73. GNAO1 binds Gb/g (G protein beta/gamma; Binding Gb/g ---- GNAO1; 11124982 If the Getagamma subunits served as linkers, dialyzing Galpha o should have bound the Getagamma subunits, prevented their activation, and thus depolarized the cell. (Tissue: plasma) Of interest, when mutations that disrupt interactions of Ga o with G[?]? are combined with a G2A mutation to inhibit N -myristoylation, palmitoylation is no longer evident - even when plasma membrane targeting is apparently maintained ( Wang et al. , 1999b ). 9065414 To analyze the interaction of Getagamma complex with Galpha o , 10 [?]g of Geta, 10 [?]g of Ggamma, and 10 [?]g of Galpha o DNAs were transfected. 9346921 It has been shown that Galpha o forms a complex with Getagamma in HEK 293 cells ( 44 ). 7761832 A peptide encoding residues 956 to 982 of adenylyl cyclase 2 specifically blocked G beta gamma stimulation of adenylyl cyclase 2, phospholipase C-beta 3, potassium channels, and beta-adrenergic receptor kinase as well as inhibition of calmodulin-stimulated adenylyl cyclases, but had no effect on interactions between G beta gamma and G alpha o.; PMID 11124982, 9065414, 9346921, 7761832)
74. HTR1E binds GNAI1 (Binding GNAI1 ---- HTR1E; All the 5-HT(1) receptor types actually interact with G alpha i/G alpha o proteins to inhibit adenylyl cyclase and modulate ionic effectors, i.e. potassium and/or calcium channels.; PMID 14965240)
75. HTR1E binds GNAI2 (Binding GNAI2 ---- HTR1E; All the 5-HT(1) receptor types actually interact with G alpha i/G alpha o proteins to inhibit adenylyl cyclase and modulate ionic effectors, i.e. potassium and/or calcium channels.; PMID 14965240)
76. HTR1E binds GNAI3 (Binding GNAI3 ---- HTR1E; All the 5-HT(1) receptor types actually interact with G alpha i/G alpha o proteins to inhibit adenylyl cyclase and modulate ionic effectors, i.e. potassium and/or calcium channels.; PMID 14965240)
77. HTR1E binds GNAO1 (Binding GNAO1 ---- HTR1E; All the 5-HT(1) receptor types actually interact with G alpha i/G alpha o proteins to inhibit adenylyl cyclase and modulate ionic effectors, i.e. potassium and/or calcium channels.; PMID 14965240)
78. HTR1F binds GNAI1 (Binding GNAI1 ---- HTR1F; Among the seven classes of serotonin (5-hydroxytryptamine, 5-HT) receptors which have been identified to date, the 5-HT(1) class is comprised of five receptor types, with the 5-HT(1A), 5-HT(1B) and 5-HT(1D) characterized by a high affinity for 5-carboxamido-tryptamine, the 5-HT(1E) and 5-HT(1F) characterized by a low affinity for this synthetic agonist, and all five having a nanomolar affinity for the endogenous indolamine ligand.; PMID 14965240)
79. HTR1F binds GNAI2 (Binding GNAI2 ---- HTR1F; Among the seven classes of serotonin (5-hydroxytryptamine, 5-HT) receptors which have been identified to date, the 5-HT(1) class is comprised of five receptor types, with the 5-HT(1A), 5-HT(1B) and 5-HT(1D) characterized by a high affinity for 5-carboxamido-tryptamine, the 5-HT(1E) and 5-HT(1F) characterized by a low affinity for this synthetic agonist, and all five having a nanomolar affinity for the endogenous indolamine ligand.; PMID 14965240)
80. HTR1F binds GNAI3 (Binding GNAI3 ---- HTR1F; Among the seven classes of serotonin (5-hydroxytryptamine, 5-HT) receptors which have been identified to date, the 5-HT(1) class is comprised of five receptor types, with the 5-HT(1A), 5-HT(1B) and 5-HT(1D) characterized by a high affinity for 5-carboxamido-tryptamine, the 5-HT(1E) and 5-HT(1F) characterized by a low affinity for this synthetic agonist, and all five having a nanomolar affinity for the endogenous indolamine ligand.; PMID 14965240)
81. HTR1F binds GNAO1 (Binding GNAO1 ---- HTR1F; 11916537 Among the seven classes of serotonin (5-hydroxytryptamine, 5-HT) receptors which have been identified to date, the 5-HT(1) class is comprised of five receptor types, with the 5-HT(1A), 5-HT(1B) and 5-HT(1D) characterized by a high affinity for 5-carboxamido-tryptamine, the 5-HT(1E) and 5-HT(1F) characterized by a low affinity for this synthetic agonist, and all five having a nanomolar affinity for the endogenous indolamine ligand.; 14965240 Among the seven classes of serotonin (5-hydroxytryptamine, 5-HT) receptors which have been identified to date, the 5-HT(1) class is comprised of five receptor types, with the 5-HT(1A), 5-HT(1B) and 5-HT(1D) characterized by a high affinity for 5-carboxamido-tryptamine, the 5-HT(1E) and 5-HT(1F) characterized by a low affinity for this synthetic agonist, and all five having a nanomolar affinity for the endogenous indolamine ligand.; PMID 11916537, 14965240)
82. GNAQ needs HTR2A (DirectRegulation HTR2A --+> GNAQ; 9439849 (Organ: hypothalamic, Tissue: cortex) These results suggest that fluoxetine gradually increases the G-protein coupling of 5-HT2A/2C receptors without altering the levels of Gq- or G11-proteins. 12721328 (Organ: hypothalamic, Tissue: cortex, CellType: neural) These fluoxetine-induced changes in 5-HT2A receptor signaling occur without changing the levels of Galphaq or RGS4 proteins.; PMID 9439849, 12721328)
83. HTR2A stimulates JAK2 (Binding HTR2A ---- JAK2; 9169451 The blot showing 5-HT 2A receptor-Jak2 kinase association (Fig. 3 A ) was stripped and reprobed with anti-STAT3 antibody.; PMID 9169451)
84. JAK2 needs GNAQ (dashed line; Regulation GNAQ --+> JAK2; 15640156 (CellLineName: COS-7) Indeed, transfection of a constitutively activated mutant of Galpha(q) (Q209L) in COS-7 cells demonstrated that Galpha(q) is able to associate and activate JAK2.; PMID 15640156)
85. STAT3 needs JAK2 (Prot Modification JAK2 --+> STAT3; 15156153 Hes proteins associate with JAK2 and STAT3, and facilitate complex formation between JAK2 and STAT3, thus promoting STAT3 phosphorylation and activation. 15688010 Tkip also inhibited constitutive (DU145) and IL-6-induced (LNCaP) activation of STAT3, consistent with the fact that STAT3 activation is mediated by JAK2. 11708838 (Organ: heart, CellLineName: IPC) The results demonstrated extensive phosphorylation of JAK2 and STAT3 in the IPC hearts which was almost completely abolished by an inhibitor of JAK2, AG490. 15155836 (Organ: kidney, CellLineName: 293) Inhibition of c-Src and Janus kinase 2 and 3 activities abolished STAT3 activation induced by Galpha14QL, but no physical association between Galpha14QL and c-Src could be detected by coimmunoprecipitation. 15650183 (Organ: liver) Using a series of inhibitors and dominant negative mutants, we show that HCV-induced activation of STAT-3 is mediated by oxidative stress and influenced by the activation of cellular kinases, including p38 mitogen-activated protein kinase, JNK, JAK-2, and Src. 15151905 (Tissue: endothelial) IL-6 treatment increased the phosphorylation of JAK2, an upstream activator of STAT3. 10891587 (Organ: brain, Tissue: glia, CellType: neural) The PSD fraction also had a janus kinase 2 (Jak2)-like molecule, Jak2, believed to phosphorylate Stat3.; PMID 15156153, 15688010, 11708838, 15155836, 15650183, 15151905, 10891587)
86. PtdIns2P is converted to PtdIns3P (catalysed by PI3K (PIK3CA); Rhea 21293; PMID 16554828, 15826941, 12970364, 12595573)
87. PtdIns3P stimulates PDPK1 (dashed line; Regulation PtdIns3P --+> PDPK1; Phosphorylation of Akt at threonine 308 is catalyzed by the ubiquitously expressed and constitutively activated phosphatidylinositol 3,4,5-triphosphate-dependent protein kinase-1 (PDK-1) ( 34 , 35 ).; PMID 11350959)
88. PDPK1 leads to PKC (PRRT2) (ProtModification PDPK1 --+> PKC; 11035106 (Tissue: alveola, CellType: macrophage) We then evaluated whether or not PDK-1 might be involved in PKC activation by examining complex formation. 12169624 Interestingly, however, PDK1 can only interact with full-length PKC when it is not phosphorylated at its hydrophobic motif and phosphorylation of this motif was shown to somehow mask this region, preventing it from interacting with PDK1 ( Gao et al ., 2001 ). 11500364 Furthermore, the data appear to exclude a role for members of the PKC family that are also regulated by PDK1 in the regulation of 4E-BP1 phosphorylation: an earlier report indicated a role in this for PKCdelta ( Kumar et al ., 2000 ). 10330161 (CellLineName: PC 12) Very recently, PKCdelta ( 27 ) and PKCeta ( 5 , 27 ) have been shown to be activated by a wortmannin-sensitive, PI-3-kinase-dependent pathway via phosphorylation of PKC by PDK1. 11376011 To probe whether the interaction of protein kinase C with PDK-1 was direct or mediated by a scaffold protein, we examined the interaction of pure PDK-1 with pure protein kinase C. 11971024 Complicating the picture, the PIP 3 -dependent PDK1, besides playing a critical role in activating PKB, has also been shown to phosphorylate/activate various PKC isoforms ( 27 , 28 , 29 ). 10438924 Recent work has shown that PDK1 phosphorylates and activates the p70 S6K kinase ( 86 ), the Sgk protein kinase ( 87 ), and the isoform of protein kinase C (PKC) ( 88 ). 10744767 In this communication, we addressed whether the phosphorylation of protein kinase C by PDK-1 is conformationally regulated. 10861044 PDK-1 has been shown to phosphorylate/activate various PKC isoforms ( 24 , 25 , 26 , 27 , 28 ).; PMID 11035106, 12169624, 11500364, 10330161, 11376011, 11971024, 10438924, 10744767, 10861044)

Gene products (38): PRRT2, GNAI1, ELK1, RASGRF1, MAP2K6, GNAI2, MAPK3, HTR1D, HTR1A, PDPK1, RASGRP1, HTR1B, RHOA, RAP1A, GNAO1, PIK3CA, RPS6KA5, GNAI3, HTR1E, MAP2K1, SRF, ELK4, HTR1F, MAPKAPK3, CREB1, BRAF, MAPKAPK2, MAP2K2, MAPK14, MAP3K1, FOS, ITPR1, MAP2K3, MAPK1, HTR2A, JAK2, GNAQ, STAT3

Small molecules: 1,2-Diacetin (CAS 102-62-5), PtdIns3P (ChEBI 57836), 1,4,5-Insp3 (CAS 85166-31-0), CALCIUM (CAS 7440-70-2), Serotonin (HMDB0000259), PtdIns2P (CHEBI:58456)

Diagram labels: Legend; Protein; Receptor; Small molecule; Functional protein class
Notes on components:
- RPS6K: Functional Class RPS6K (ribosomal protein S6 kinase)
- PKC (PRRT2): protein kinase C
- ELK1: ELK1, member of ETS oncogene family
- RASGRF1: RAS protein-specific guanine nucleotide-releasing factor 1
- MAP2K6: mitogen activated protein kinase kinase 6
- 1,2-Diacetin: diacylglycerol
- MAPK3: mitogen activated protein kinase 3
- Ras: RAS oncogene homolog
- PDPK1: 3-phosphoinositide dependent protein kinase-1
- PtdIns3P: phosphatidylinositol 3,4,5-triphosphate
- RASGRP1: RAS guanyl releasing protein 1
- RHOA: ras homolog gene family, member A
- RAP1A: RAS-related protein-1a
- PI3K (PIK3CA): phosphatidylinositol 3-kinase
- RPS6KA5: ribosomal protein S6 kinase, polypeptide 5
- MAP2K1: mitogen activated protein kinase kinase 1
- SRF: serum response factor
- ELK4: ETS domain-containing protein Elk-4 (SRF accessory protein 1)
- PLC: phospholipase C
- MAPKAPK3: mitogen-activated protein kinase-activated protein kinase 3
- CREB1: cAMP response element-binding protein 1
- BRAF: v-raf murine sarcoma viral oncogene homolog B1
- MAPKAPK2: mitogen activated protein kinase 3
- MAP2K2: mitogen activated protein kinase kinase 2
- MAPK14: mitogen activated protein kinase 14
- MAP3K1: mitogen activated protein kinase kinase kinase 1
- FOS: proto-oncogene protein c-fos
- ITPR1: inositol 1,4,5-triphosphate receptor 1
- MAP2K3: mitogen activated protein kinase kinase 3
- MAPK1: mitogen activated protein kinase 1
- HTR2A: 5-hydroxytryptamine (serotonin) receptor 2A
- JAK2: Janus kinase 2
- GNAQ: guanine nucleotide binding protein, alpha q polypeptide
- STAT3: signal transducer and activator of transcription
- PtdIns2P: phosphatidylinositol 4,5-diphosphate
References:
- Sung U et al. (2007) Calcium-dependent interactions of the human norepinephrine transporter with syntaxin 1A. Mol Cell Neurosci. PMID 17188889
- Roberts DM et al. (2004) A vascular gene trap screen defines RasGRP3 as an angiogenesis-regulated gene required for the endothelial response to phorbol esters. Mol Cell Biol. PMID 15572660
- New L et al. (1975) Maturation of the adrenal medulla--IV. Effects of morphine. Biochem Pharmacol. PMID 9873047
- Höök M et al. (1975) A heparan sulfate-degrading endoglycosidase from rat liver tissue. Biochem Biophys Res Commun. PMID 11732999
- Simonnet H et al. (1976) [Sialyltransferase in human malignant melanoma] Clin Chim Acta. PMID 15322221
- Kalesnikoff J et al. (2002) SHIP negatively regulates IgE + antigen-induced IL-6 production in mast cells by inhibiting NF-kappa B activity. J Immunol. PMID 11971024
- Smith JL et al. (1975) The role of the tail in temperature regulation of the cotton rat, Sigmodon hispidus. Comp Biochem Physiol A Comp Physiol. PMID 12896977
- Iwata A et al. (2001) alpha-Synuclein affects the MAPK pathway and accelerates cell death. J Biol Chem. PMID 11560921
- Balasubramanian S et al. (2002) Green tea polyphenol stimulates a Ras, MEKK1, MEK3, and p38 cascade to increase activator protein 1 factor-dependent involucrin gene expression in normal human keratinocytes. J Biol Chem. PMID 11698415
- Topham MK et al. (2001) Diacylglycerol kinase zeta regulates Ras activation by a novel mechanism. J Cell Biol. PMID 11257115
- Williams JM et al. (2007) Hypoinsulinemia regulates amphetamine-induced reverse transport of dopamine. PLoS Biol. PMID 17941718
- Jean DH et al. (1975) Differences between the heavy chains of fast and slow muscle myosin. Exp Neurol. PMID 11782488
- Browning DD et al. (2000) Nitric oxide activation of p38 mitogen-activated protein kinase in 293T fibroblasts requires cGMP-dependent protein kinase. J Biol Chem. PMID 10644746
- Higashi H et al. (2004) Helicobacter pylori CagA induces Ras-independent morphogenetic response through SHP-2 recruitment and activation. J Biol Chem. PMID 14963045
- Cuenda A et al. (1998) Differential activation of stress-activated protein kinase kinases SKK4/MKK7 and SKK1/MKK4 by the mixed-lineage kinase-2 and mitogen-activated protein kinase kinase (MKK) kinase-1. Biochem J. PMID 9639556
- Mochizuki N et al. (2000) Crk activation of JNK via C3G and R-Ras. J Biol Chem. PMID 10777559
- Tan Y et al. (1975) Effect of chloroquine on cultured fibroblasts: release of lysosomal hydrolases and inhibition of their uptake. Biochem Biophys Res Commun. PMID 8887554
- Puente LG et al. (2000) Evidence for protein kinase C-dependent and -independent activation of mitogen-activated protein kinase in T cells: potential role of additional diacylglycerol binding proteins. J Immunol. PMID 11120810
- Hultberg B et al. (1975) Activation of residual acidic alpha-mannosidase activity in mannosidosis tissues by metal ions. Biochem Biophys Res Commun. PMID 11408617
- Chang RL et al. (1975) Correlation of 14C-griseofulvin metabolism in rat liver microsomes, isolated perfused rat livers, and in rats with bile duct cannulas. Drug Metab Dispos. PMID 11441089
- Matsubara T et al. (1992) Signal transduction in glycosaminoglycan (GAG) synthesis by cultured chondrocytes and its inhibition by inflammatory cell-derived hydrogen peroxide. Br J Rheumatol. PMID 1313322
- Ichiki T et al. (1975) Properties of a free and a solubilized form of bound alpha,alpha-trehalase purified from honey bee thorax. Can J Biochem. PMID 12810757
- Lapierre YD et al. (1976) Piperacetazine in the treatment of mixed neurotics. Curr Ther Res Clin Exp. PMID 10931853
- Lo RK et al. (2004) Signal transducer and activator of transcription 3 activation by the delta-opioid receptor via Galpha14 involves multiple intermediates. Mol Pharmacol. PMID 15155836
- Silverman E et al. . PMID 15572664
- Sharp AH et al. (1999) Differential cellular expression of isoforms of inositol 1,4,5-triphosphate receptors in neurons and glia in brain. J Comp Neurol. PMID 10096607
- Brodie C et al. (2004) PKCdelta associates with and is involved in the phosphorylation of RasGRP3 in response to phorbol esters. Mol Pharmacol. PMID 15213298
- Yosimichi G et al. (2001) CTGF/Hcs24 induces chondrocyte differentiation through a p38 mitogen-activated protein kinase (p38MAPK), and proliferation through a p44/42 MAPK/extracellular-signal regulated kinase (ERK). Eur J Biochem. PMID 11732999
- Della Rocca GJ et al. (1975) ATP synthesis catalyzed by purified DCCD-sensitive ATPase incorporated into reconstituted purple membrane vesicles. Biochem Biophys Res Commun. PMID 9235901
- Edlund S et al. (2003) Transforming growth factor-beta1 (TGF-beta)-induced apoptosis of prostate cancer cells involves Smad7-dependent activation of p38 by TGF-beta-activated kinase 1 and mitogen-activated protein kinase kinase 3. Mol Biol Cell. PMID 12589052
- Dumaz N et al. (2003) Protein kinase A blocks Raf-1 activity by stimulating 14-3-3 binding and blocking Raf-1 interaction with Ras. J Biol Chem. PMID 12801936
- Froger N et al. (2001) 5-hydroxytryptamine (5-HT)1A autoreceptor adaptive changes in substance P (neurokinin 1) receptor knock-out mice mimic antidepressant-induced desensitization. J Neurosci. PMID 11588191
- Chang RL et al. (1975) Correlation of 14C-griseofulvin metabolism in rat liver microsomes, isolated perfused rat livers, and in rats with bile duct cannulas. Drug Metab Dispos. PMID 10444401
- Mitchell BK (1976) Physiology of an ATP receptor in labellar sensilla of the tsetse fly Glossina morsitans morsitans Westw. (Diptera: Glossinidae). J Exp Biol. PMID 11268
- Davison TF et al. (1975) Changes in plasma glucose and liver glycogen following the administration of gluconeogenic precursors to the starving fowl. Comp Biochem Physiol A Comp Physiol. PMID 11463794
- Mattingly RR et al. (1996) Phosphorylation-dependent activation of the Ras-GRF/CDC25Mm exchange factor by muscarinic receptors and G-protein beta gamma subunits. Nature. PMID 8717044
- Clerk A et al. (1976) Restraint may force quicker cost-sharing. Dimens Health Serv. PMID 9679149
- Wong WK et al. (2002) Activation of human monoamine oxidase B gene expression by a protein kinase C MAPK signal transduction pathway involves c-Jun and Egr-1. J Biol Chem. PMID 11956220
- Imre S et al. (1976) Effect of osmotic pressure, ionic strength and dibutyryl cyclic adenosine monophosphate on the adhesion of hen erythrocytes. Blut. PMID 9755064
- Hetman M et al. (1975) N-hydroxyamobarbital: the second major metabolite of amobarbital in man. Drug Metab Dispos. PMID 10428835
- Bishop PE et al. (1975) Inhibition of the adenylylation of glutamine synthetase by methionine sulfone during nitrogenase derepression. Biochem Biophys Res Commun. PMID 11520792
- Xia Y et al. (1998) JNKK1 organizes a MAP kinase module through specific and sequential interactions with upstream and downstream components mediated by its amino-terminal extension. Genes Dev. PMID 9808624
- Mak DO et al. (1998) Effects of divalent cations on single-channel conduction properties of Xenopus IP3 receptor. Am J Physiol. PMID 9688849
- Papin C et al. (1995) B-Raf protein isoforms interact with and phosphorylate Mek-1 on serine residues 218 and 222. Oncogene. PMID 7731720
- Waris G et al. (2005) Hepatitis C virus (HCV) constitutively activates STAT-3 via oxidative stress: role of STAT-3 in HCV replication. J Virol. PMID 15650183
- Rouse J et al. (1994) A novel kinase cascade triggered by stress and heat shock that stimulates MAPKAP kinase-2 and phosphorylation of the small heat shock proteins. Cell. PMID 7923353
- Tor Erik Rusten et al. (2006) Analyzing phosphoinositides and their interacting proteins Nat Methods .. PMID 16554828
- Good DW et al. (2003) Aldosterone potentiates 1,25-dihydroxyvitamin D3 action in renal thick ascending limb via a nongenomic, ERK-dependent pathway. Am J Physiol Cell Physiol. PMID 12839832
- Ferry X et al. (2001) Activation of betagamma subunits of G(i2) and G(i3) proteins by basic secretagogues induces exocytosis through phospholipase Cbeta and arachidonate release through phospholipase Cgamma in mast cells. J Immunol. PMID 11673483
- Titheradge MA et al. (1976) Hormonal regulation of liver mitochondrial pyruvate carrier in relation to gluconeogenesis and lipogenesis. FEBS Lett. PMID 11133
- Sato M et al. (2000) SAPKs regulation of ischemic preconditioning. Am J Physiol Heart Circ Physiol. PMID 10993748
- Monick MM et al. (2000) Protein kinase C zeta plays a central role in activation of the p42/44 mitogen-activated protein kinase by endotoxin in alveolar macrophages. J Immunol. PMID 11035106
- Ben-Levy R et al. (1975) Studies of oxygen binding energy to hemoglobin molecule. Biochem Biophys Res Commun. PMID 8846784
- Lanfumey L et al. (2004) 5-HT1 receptors. Curr Drug Targets CNS Neurol Disord. PMID 14965240
- Kamakura S et al. (2004) Hes binding to STAT3 mediates crosstalk between Notch and JAK-STAT signalling. Nat Cell Biol. PMID 15156153
- Arozarena I et al. (2004) Activation of H-Ras in the endoplasmic reticulum by the RasGRF family guanine nucleotide exchange factors. Mol Cell Biol. PMID 14749369
- Swarthout JT et al. (1975) Carbonic anhydrase levels in the tissues of flounders adapted to sea water and fresh water. Comp Biochem Physiol A Comp Physiol. PMID 11108712
- Butts DA et al. (2001) The information content of spontaneous retinal waves. J Neurosci. PMID 11157082
- Belanger LF et al. (1975) L-[alphaS, 5S]-alpha-amino-3-chloro-4,5-dihydro-5-isoxazoleacetic acid (NSC-163501): a new amino acid antibiotic with the properties of an antagonist of L-glutamine. Cancer Chemother Rep. PMID 12832465
- Roberts EC et al. (1976) Incorporation of (1-14C)palmitoyl-CoA into phosphatidylcholine by plasma membranes of rat submaxillary glands in vitro. Eur J Biochem. PMID 12242299
- Hassler M et al. (2001) The B-box dominates SAP-1-SRF interactions in the structure of the ternary complex. EMBO J. PMID 11406578
- Smith JL et al. (1976) Statistical insight through H.I.S. Dimens Health Serv. PMID 12896977
- Azuma N et al. (1975) Factors affecting the molecular structure and the agglutinating ability of concanavalin A and other lectins. Eur J Biochem. PMID 11123233
- Lomri A et al. (2001) Increased expression of protein kinase Calpha, interleukin-1alpha, and RhoA guanosine 5'-triphosphatase in osteoblasts expressing the Ser252Trp fibroblast growth factor 2 receptor Apert mutation: identification by analysis of complementary DNA microarray. J Bone Miner Res. PMID 11315998
- Kawanabe Y et al. (2003) Role of phosphoinositide 3-kinase in the nonselective cation channel activation by endothelin-1/endothelinB receptor. Am J Physiol Cell Physiol. PMID 12529253
- Ahmed I et al. (2003) Transactivation of the epidermal growth factor receptor mediates parathyroid hormone and prostaglandin F2 alpha-stimulated mitogen-activated protein kinase activation in cultured transgenic murine osteoblasts. Mol Endocrinol. PMID 12738761
- Zippel R et al. (1996) The brain specific Ras exchange factor CDC25 Mm: modulation of its activity through Gi-protein-mediated signals. Oncogene. PMID 8700529
- Marquet A et al. (1976) Membrane-bound DD-carboxypeptidase and transpeptidase activities from Bacillus megaterium KM at pH 7. General properties, substrate specificity and inhibition by beta-lactam antibiotics. Eur J Biochem. PMID 12600988
- Carey KD et al. (2003) The requirement of specific membrane domains for Raf-1 phosphorylation and activation. J Biol Chem. PMID 12446733
- Waskiewicz AJ et al. (1975) The accreditation approach to infection control. Dimens Health Serv. PMID 10022874
- Barbhaiya RH et al. (1976) Fluorimetric determination of cephalexin. J Pharm Pharmacol. PMID 11245588
- Hess A et al. (2003) Phorbol ester-dependent activation of peroxiredoxin I gene expression via a protein kinase C, Ras, p38 mitogen-activated protein kinase signaling pathway. J Biol Chem. PMID 12960165
- Ramos-Franco J et al. (1998) Isoform-specific function of single inositol 1,4,5-trisphosphate receptor channels. Biophys J. PMID 9675184
- Miner LH et al. (2006) Chronic stress increases the plasmalemmal distribution of the norepinephrine transporter and the coexpression of tyrosine hydroxylase in norepinephrine axons in the prefrontal cortex. J Neurosci. PMID 16452680
- Papin C et al. (1996) Identification of signalling proteins interacting with B-Raf in the yeast two-hybrid system. Oncogene. PMID 8668348
- Carneiro AM et al. (2009) Functional coding variation in recombinant inbred mouse lines reveals multiple serotonin transporter-associated phenotypes. Proc Natl Acad Sci U S A. PMID 19179283
- Dhingra A et al. (2000) The light response of ON bipolar neurons requires G[alpha]o. J Neurosci. PMID 11124982
- Gold MR et al. (1999) The B cell antigen receptor activates the Akt (protein kinase B)/glycogen synthase kinase-3 signaling pathway via phosphatidylinositol 3-kinase. J Immunol. PMID 10438924
- Jonas BA et al. (2004) SMRT and N-CoR corepressors are regulated by distinct kinase signaling pathways. J Biol Chem. PMID 15491994
- Kawanabe Y et al. (2002) Effects of phosphoinositide 3-kinase on the endothelin-1-induced activation of voltage-independent Ca(2+) channels and mitogenesis in Chinese hamster ovary cells stably expressing endothelin(a) receptor. Mol Pharmacol. PMID 12181454
- Ryder JW et al. (1975) Study of the heat treatment of hemoglobin by means of spin labels. Biochem Biophys Res Commun. PMID 10625698
- Graham SM et al. (1996) TC21 causes transformation by Raf-independent signaling pathways. Mol Cell Biol. PMID 8887643
- Persons DL et al. (1975) Atomic models for the polypeptide backbones of myohemerythrin and hemerythrin. Biochem Biophys Res Commun. PMID 10958792
- Edwards AS et al. (1997) Phosphorylation at conserved carboxyl-terminal hydrophobic motif regulates the catalytic and regulatory domains of protein kinase C. J Biol Chem. PMID 9218480
- Allen M et al. (1975) Evidence for histidine as another functional group of delta-aminolevulinic acid dehydratase from beef liver. Biochem Biophys Res Commun. PMID 10704466
- Ferrand A et al. (2005) A novel mechanism for JAK2 activation by a G protein-coupled receptor, the CCK2R: implication of this signaling pathway in pancreatic tumor models. J Biol Chem. PMID 15640156
- Luo JH et al. (1993) The regulatory domain of protein kinase C beta 1 contains phosphatidylserine- and phorbol ester-dependent calcium binding activity. J Biol Chem. PMID 8429046
- Corbit KC et al. (1975) Investigations on the kinetic mechanism of octopine dehydrogenase. 1. Steady-state kinetics. Eur J Biochem. PMID 10891480
- Jallon JM et al. (1975) Beef liver L-Glutamate dehydrogenase mechanism: presteady state study of the catalytic reduction of 2.oxoglutarate by NADPH. Biochem Biophys Res Commun. PMID 11812784
- Tournier C et al. (1975) The effect of sulphydryl compounds and cross linking agents on the viscous and viscoelastic properties of mucus. Biorheology. PMID 9207092
- Peterson RN et al. (1975) The inhibition of the motility of human spermatozoa by various pharmacologic agents. Biol Reprod. PMID 11571230
- Dashti SR et al. (2001) MEK6 regulates human involucrin gene expression via a p38alpha - and p38delta -dependent mechanism. J Biol Chem. PMID 11454875
- Bandyopadhyay G et al. (1975) Ontogeny of homeothermy in Microtus pennsylvanicus and Octodon degus. Comp Biochem Physiol A Comp Physiol. PMID 11463795
- Andersson TP et al. (2003) Phosphoinositide 3-kinase is involved in Xenopus and Labrus melanophore aggregation. Cell Signal. PMID 14575867
- Brys R et al. (2000) Reconstitution of the human 5-HT(1D) receptor-G-protein coupling: evidence for constitutive activity and multiple receptor conformations. Mol Pharmacol. PMID 10825383
- García KD et al. (2004) Immunolocalization of type 2 inositol 1,4,5-trisphosphate receptors in cardiac myocytes from newborn mice. Am J Physiol Cell Physiol. PMID 15201137
- Shinkai M et al. (1996) Difference in the mechanism of interaction of Raf-1 and B-Raf with H-Ras. Biochem Biophys Res Commun. PMID 8687465
- Maier U et al. (2000) Gbeta 5gamma 2 is a highly selective activator of phospholipid-dependent enzymes. J Biol Chem. PMID 10788495
- Enslen H et al. (2000) Molecular determinants that mediate selective activation of p38 MAP kinase isoforms. EMBO J. PMID 10716930
- Eblen ST et al. (2002) Rac-PAK signaling stimulates extracellular signal-regulated kinase (ERK) activation by regulating formation of MEK1-ERK complexes. Mol Cell Biol. PMID 12167697
- Corbit KC et al. (1999) Protein kinase Cdelta mediates neurogenic but not mitogenic activation of mitogen-activated protein kinase in neuronal cells. Mol Cell Biol. PMID 10330161
- Hoard JL et al. (2008) Cholinergic neurons of mouse intrinsic cardiac ganglia contain noradrenergic enzymes, norepinephrine transporters, and the neurotrophin receptors tropomyosin-related kinase A and p75. Neuroscience. PMID 18674600
- Patterson RL et al. (2005) Inositol 1,4,5-trisphosphate receptor/GAPDH complex augments Ca2+ release via locally derived NADH. Proc Natl Acad Sci U S A. PMID 15677321
- Lee JR et al. (2003) Cutting edge: induced expression of a RhoA-specific guanine nucleotide exchange factor, p190RhoGEF, following CD40 stimulation and WEHI 231 B cell activation. J Immunol. PMID 12496377
- Hahn MK et al. (2002) Monoamine transporter gene structure and polymorphisms in relation to psychiatric and other complex disorders. Pharmacogenomics J. PMID 12196911
- Iwamoto H et al. (2006) Na+, Cl-, and pH dependence of the human choline transporter (hCHT) in Xenopus oocytes: the proton inactivation hypothesis of hCHT in synaptic vesicles. J Neurosci. PMID 17005849
- Pap EH et al. (1995) The interaction between protein kinase C and lipid cofactors studied by simultaneous observation of lipid and protein fluorescence. J Biol Chem. PMID 7836388
- Wang R et al. (1998) Protein kinase C regulates Fas (CD95/APO-1) expression. J Immunol. PMID 9725212
- Khoo S et al. (1975) Metal substitutions incarbonic anhydrase: a halide ion probe study. Biochem Biophys Res Commun. PMID 9159118
- Carneiro AM et al. (2008) Interactions between integrin alphaIIbbeta3 and the serotonin transporter regulate serotonin transport and platelet aggregation in mice and humans. J Clin Invest. PMID 18317590
- Greibrokk T et al. (1975) On the isolation of a prolactin inhibiting factor (hormone). Biochem Biophys Res Commun. PMID 12032150
- Rambaratsingh RA et al. (2003) RasGRP1 represents a novel non-protein kinase C phorbol ester signaling pathway in mouse epidermal keratinocytes. J Biol Chem. PMID 14532295
- Dutil EM et al. (2000) Dual role of pseudosubstrate in the coordinated regulation of protein kinase C by phosphorylation and diacylglycerol. J Biol Chem. PMID 10744767
- Hahn MK et al. (2003) A mutation in the human norepinephrine transporter gene (SLC6A2) associated with orthostatic intolerance disrupts surface expression of mutant and wild-type transporters. J Neurosci. PMID 12805287
- Banihashemi B et al. (2002) Dopamine-D2S receptor inhibition of calcium influx, adenylyl cyclase, and mitogen-activated protein kinase in pituitary cells: distinct Galpha and Gbetagamma requirements. Mol Endocrinol. PMID 12351703
- Li Z et al. (2003) Two waves of platelet secretion induced by thromboxane A2 receptor and a critical role for phosphoinositide 3-kinases. J Biol Chem. PMID 12796499
- Degousee N et al. (2003) MAP kinase kinase 6-p38 MAP kinase signaling cascade regulates cyclooxygenase-2 expression in cardiac myocytes in vitro and in vivo. Circ Res. PMID 12649265
- Zhong XP et al. (2002) Regulation of T cell receptor-induced activation of the Ras-ERK pathway by diacylglycerol kinase zeta. J Biol Chem. PMID 12070163
- Huber-Lang MS et al. . PMID 12218141
- Nguyen BT et al. (2003) Phosphoinositide 3-kinase activity is required for biphasic stimulation of cyclic adenosine 3',5'-monophosphate by relaxin. Mol Endocrinol. PMID 12595573
- Kim HL et al. (2001) Mitogen-activated protein kinase kinase 4 metastasis suppressor gene expression is inversely related to histological pattern in advancing human prostatic cancers. Cancer Res. PMID 11306453
- Deacon K et al. (1997) Characterization of the mitogen-activated protein kinase kinase 4 (MKK4)/c-Jun NH2-terminal kinase 1 and MKK3/p38 pathways regulated by MEK kinases 2 and 3. MEK kinase 3 activates MKK3 but does not cause activation of p38 kinase in vivo. J Biol Chem. PMID 9162092
- Rybin VO et al. (1999) Activated protein kinase C isoforms target to cardiomyocyte caveolae : stimulation of local protein phosphorylation. Circ Res. PMID 10325235
- Mikoshiba K (2002) [IP3 receptor, a Ca2+ oscilator--role of IP3 receptor in development and neural plasticity] Nippon Yakurigaku Zasshi. PMID 12491767
- Goppelt-Struebe M et al. (1997) Mechanisms of serotonin-induced Ca2+ responses in mesangial cells. Naunyn Schmiedebergs Arch Pharmacol. PMID 9272731
- Guan Z et al. (1999) Both p38alpha(MAPK) and JNK/SAPK pathways are important for induction of nitric-oxide synthase by interleukin-1beta in rat glomerular mesangial cells. J Biol Chem. PMID 10593906
- Stadheim TA et al. (2001) Inhibition of extracellular signal-regulated kinase (ERK) mediates cell cycle phase independent apoptosis in vinblastine-treated ML-1 cells. Cancer Res. PMID 11245462
- Paine E et al. (1975) A model for the origin of stable protocells in a primitive alkaline ocean. Biosystems. PMID 10753939
- Bartholeyns J et al. (1975) Hepatic nucleases. Extrahepatic origin and association of neutral liver ribonuclease with lysosomes. Eur J Biochem. PMID 11090049
- Guilbault B et al. (2004) RasGRP1 sensitizes an immature B cell line to antigen receptor-induced apoptosis. J Biol Chem. PMID 14970203
- Cyert MS et al. (1975) [The fragmentation and reconstruction of the oligomycin-sensitive ATPase system of liver mitochondria] Biokhimiia. PMID 11303030
- Flowers LO et al. (2005) A SOCS-1 peptide mimetic inhibits both constitutive and IL-6 induced activation of STAT3 in prostate cancer cells. Oncogene. PMID 15688010
- Kim JS et al. (1976) Spectrophotometric end-point method for assay of serum cystyl-aminopeptidase in pregnancy. Clin Chem. PMID 12746434
- Sung U et al. (2005) Proteomic analysis of human norepinephrine transporter complexes reveals associations with protein phosphatase 2A anchoring subunit and 14-3-3 proteins. Biochem Biophys Res Commun. PMID 15963952
- Price J (1975) The dependence of tryptamine excretion on urinary pH. Clin Chim Acta. PMID 11454682
- Murata S et al. (2000) Occurrence of a transcription factor, signal transducer and activators of transcription 3 (Stat3), in the postsynaptic density of the rat brain. Brain Res Mol Brain Res. PMID 10891587
- Takei K et al. (1998) Regulation of nerve growth mediated by inositol 1,4,5-trisphosphate receptors in growth cones. Science. PMID 9831561
- Karim A et al. (1975) Spironolactone metabolism in man studied by gas chromatography-mass spectrometry. Drug Metab Dispos. PMID 12842874
- Rong R et al. (2003) Phospholipase activity of phospholipase C-gamma1 is required for nerve growth factor-regulated MAP kinase signaling cascade in PC12 cells. J Biol Chem. PMID 14570902
- Haq R et al. (1975) [The fragmentation and reconstruction of the oligomycin-sensitive ATPase system of liver mitochondria] Biokhimiia. PMID 12208764
- Gupta P et al. (1975) Antiarrhythmic, haemodynamic and metabolic effects of 3alpha-amino-5alpha-androstan-2beta-ol-17-one hydrochloride in greyhounds following acute coronary artery ligation. Br J Pharmacol. PMID 12414794